WDR20
Organism: Homo sapiens
Identifier: Q8TBZ3
Protein name: WD repeat-containing protein 20

Regulation collected from pathway and interaction resources:
- TP73 (Tumor protein p73) regulates transcription of WDR20 [HTRIdb; PMID 21245298]
- Binding partners, no direction known: USP12 [HINT, HuRI, IntAct; PMID 19615732, 27373336, 33961781, 32296183]; USP46 [HINT, HuRI, IntAct; PMID 19615732, 33961781, 32296183]

Intercellular roles and location: intracellular